# C2c-C5a:C2b+*-*+O5a:C1a+C8y-C1a+C8y
KEGG reaction class RC01643 (atom-type changes at the reaction centre, the different atoms and the matched atoms)

## Substrate-product pairs
4'-Hydroxyacetophenone / 4,4'-Dihydroxy-alpha-methylstilbene

## Reactions
4,4'-Dihydroxy-alpha-methylstilbene + Oxygen <=> 4-Hydroxybenzaldehyde + 4'-Hydroxyacetophenone (R06886)

## Pathways
Bisphenol degradation (rn00363)
Metabolic pathways (rn01100)
Microbial metabolism in diverse environments (rn01120)
